enviPath rule 1-Nitro-2-unsubstituted aromatic → vic-DihydroxyaromaticComments:Also handles fused rings. All fused aromatic ring products with hydroxyl at 2,3 position are excluded.: enviPath–The environmental contaminant biotransformation pathway resource. J Wicker, T Lorsbach, M

Gütlein, E Schmid, D Latino, S Kramer, K Fenner. Nucleic Acids Research, gkv1229
After you register, you have more permissions on
this site, e.g., can create your own
packages, submit data for review, and set access
permissions to your data.
The password must contain 8 to 30 characters
The following characters are allowed:
- Upper and lower case characters
- Digits
- Special characters _, -, +